Thiamine disulfide (JAN)
KEGG drug D03299
Also called: Allynate F (TN)

## Properties
- Formula: C24H34N8O4S2
- Exact mass: 562.2144
- Mol weight: 562.708

## Efficacy
- Supplement (vitamin B1)

## Classification
- Therapeutic category of drugs in Japan > 3  Agents affecting metabolism > 31  Vitamins > 312  Vitamin B1 preparations > 3122  Vitamin B1 derivatives
- Classification of Japanese OTC drugs > Nourishing tonics and health supplements > 35 Vitamin B1 based drugs
- Classification of Japanese OTC drugs > Nourishing tonics and health supplements > 42 Vitamin B1B6B12 based drugs
- Classification of Japanese OTC drugs > Nourishing tonics and health supplements > 43 Vitamin containing supplements
- Risk category of Japanese OTC drugs > Third-class OTC drugs > Inorganic and organic chemicals > Thiamine disulfide

## Comment
- Vitamin B1 derivative
- Same as: C18377
- Therapeutic category: 3122
- Product: D03299<JP>
- Product (mixture): D04901<JP> D04904<JP>

## Cross-references
- CAS: 67-16-3
- PubChem: 17397450
- ChEBI: 81715
- LigandBox: D03299
- NIKKAJI: J4.849F
